# Purine salvage pathway, adenine to AMP
KEGG network element N01418, Homo sapiens
Type: Reference

Definition:
AMP -- NT >> (PNP,LACC1) -> Adenine -- APRT -> AMP

Steps:
Step 1: AMP is converted or moved to Adenine by NT (NT5C1B-RDH14, NT5C2, NT5DC4, NT5C, NT5M, NT5C1A, NT5C1B, NT5E), then (PNP,LACC1).
Step 2: Adenine is converted or moved to AMP by APRT.

Metabolites:
AMP (C00020)
Adenine (C00147)

Genes:
NT5C1B-RDH14; NT5C1B-RDH14 readthrough (GeneID 100526794)
NT5C2; 5'-nucleotidase, cytosolic II (GeneID 22978)
NT5DC4; 5'-nucleotidase domain containing 4 (GeneID 284958)
NT5C; 5', 3'-nucleotidase, cytosolic (GeneID 30833)
NT5M; 5',3'-nucleotidase, mitochondrial (GeneID 56953)
NT5C1A; 5'-nucleotidase, cytosolic IA (GeneID 84618)
NT5C1B; 5'-nucleotidase, cytosolic IB (GeneID 93034)
NT5E; 5'-nucleotidase ecto (GeneID 4907)
PNP; purine nucleoside phosphorylase (GeneID 4860)
LACC1; laccase domain containing 1 (GeneID 144811)
APRT; adenine phosphoribosyltransferase (GeneID 353)

Network maps:
Purine salvage pathway (nt06027)

Pathways:
Purine metabolism (hsa00230)

References:
Chandel NS. Nucleotide Metabolism. Cold Spring Harb Perspect Biol 13:a040592 (2021) doi:10.1101/cshperspect.a040592
